RTT102 (SGD:S000003507)
GO-CAM causal activity model. Organism: Saccharomyces cerevisiae S288C.

Annotated activities:
- RTT102 acts in chromatin remodeling [PMID 14729968]
- RTT102 acts in nucleosome disassembly [PMID 16492771]
- RTT102 acts in chromosome segregation [PMID 14729968]
- RTT102 acts in transcription elongation by RNA polymerase II [PMID 17081996]
Other statements:
- RTT102 (located in nucleus) [PMID 14562095]
- RTT102 (part of RSC-type complex) [PMID 14729968]
- RTT102 (part of SWI/SNF complex) [PMID 15506919]